ISYNA1 (inositol-3-phosphate synthase 1)
Signalling relations curated in SPIKE. Organism: Homo sapiens.

Upstream: MYC activates (+) ISYNA1 by transcription regulation. MYC putative target genes [Zeller 2006, PMID 17093053]
Interacts with: PPP2CA (Y2H) [PMID 16169070]; IKBKE (IP) [PMID 17353931]; NME2 (IP) [PMID 17353931]